Equation: UDP-N-acetyl-alpha-D-galactosamine 4-sulfate + 3'-phosphoadenylyl sulfate = UDP-N-acetyl-alpha-D-galactosamine 4,6-bissulfate + adenosine 3',5'-bisphosphate + H(+)
Left side:
- UDP-N-acetyl-alpha-D-galactosamine 4-sulfate [UDP-N-acetyl-α-D-galactosamine 4-sulfate(3−)]: CHEBI:132114; formula C17H24N3O20P2S, charge -3; SMILES CC(=O)N[C@H]1[C@@H](OP(=O)([O-])OP(=O)([O-])OC[C@H]2O[C@@H](n3ccc(=O)[nH]c3=O)[C@H](O)[C@@H]2O)O[C@H](CO)[C@H](OS(=O)(=O)[O-])[C@@H]1O
- 3'-phosphoadenylyl sulfate [3'-phosphonato-5'-adenylyl sulfate(4−)]: CHEBI:58339; formula C10H11N5O13P2S, charge -4; SMILES Nc1ncnc2c1ncn2[C@@H]1O[C@H](COP(=O)([O-])OS(=O)(=O)[O-])[C@@H](OP(=O)([O-])[O-])[C@H]1O
Right side:
- UDP-N-acetyl-alpha-D-galactosamine 4,6-bissulfate [UDP-N-acetyl-α-D-galactosamine 4,6-bissulfate(4−)]: CHEBI:132115; formula C17H23N3O23P2S2, charge -4; SMILES CC(=O)N[C@H]1[C@@H](OP(=O)([O-])OP(=O)([O-])OC[C@H]2O[C@@H](n3ccc(=O)[nH]c3=O)[C@H](O)[C@@H]2O)O[C@H](COS(=O)(=O)[O-])[C@H](OS(=O)(=O)[O-])[C@@H]1O
- adenosine 3',5'-bisphosphate [adenosine 3',5'-bismonophosphate(4−)]: CHEBI:58343; formula C10H11N5O10P2, charge -4; SMILES Nc1ncnc2c1ncn2[C@@H]1O[C@H](COP(=O)([O-])[O-])[C@@H](OP(=O)([O-])[O-])[C@H]1O
- H(+) [hydron]: CHEBI:15378; formula H, charge 1; SMILES [H+]
Reaction SMILES (left to right): CC(=O)N[C@H]1[C@@H](OP(=O)([O-])OP(=O)([O-])OC[C@H]2O[C@@H](N3C=CC(=O)NC3=O)[C@H](O)[C@@H]2O)O[C@H](CO)[C@H](OS(=O)(=O)[O-])[C@@H]1O.NC1=NC=NC2=C1N=CN2[C@@H]1O[C@H](COP(=O)([O-])OS(=O)(=O)[O-])[C@@H](OP(=O)([O-])[O-])[C@H]1O>>CC(=O)N[C@H]1[C@@H](OP(=O)([O-])OP(=O)([O-])OC[C@H]2O[C@@H](N3C=CC(=O)NC3=O)[C@H](O)[C@@H]2O)O[C@H](COS(=O)(=O)[O-])[C@H](OS(=O)(=O)[O-])[C@@H]1O.NC1=NC=NC2=C1N=CN2[C@@H]1O[C@H](COP(=O)([O-])[O-])[C@@H](OP(=O)([O-])[O-])[C@H]1O.[H+]
Status: approved, chemically balanced.

Literature: PMID:6022874

Enzyme classification: EC 2.8.2.7, UDP-N-acetylgalactosamine-4-sulfate sulfotransferase
Gene Ontology function: GO:0047368 UDP-N-acetylgalactosamine-4-sulfate sulfotransferase activity
Cross-references: MetaCyc 2.8.2.7-RXN; MetaCyc 2.8.2.7-RXN; KEGG R04476
Rhea entry RHEA:14337.
